C1b-C1x:S2a+*-*+O2x:C1b-C1x; O1a-O2x:*-C1x:C1b-C1x
KEGG reaction class RC03507 (atom-type changes at the reaction centre, the different atoms and the matched atoms)

## Substrate-product pairs
Ethylene oxide / 2-Hydroxyethyl-CoM

## Reactions
Ethylene oxide + Coenzyme M <=> 2-Hydroxyethyl-CoM (R11897)

## Pathways
Chloroalkane and chloroalkene degradation (rn00625)
Microbial metabolism in diverse environments (rn01120)

## Orthologs
2-hydroxypropyl-CoM lyase [EC:4.4.1.23] (K22363)
